Pathway: protein lipoylation via endogenous pathway
Organism: Afipia carboxidovorans (strain ATCC 49405 / DSM 1227 / KCTC 32145 / OM5) (Oligotropha carboxidovorans)

Class: Protein modification

Sub-pathway: protein N(6)-(lipoyl)lysine from octanoyl-[acyl-carrier-protein]
Step 1 of 2: Octanoyltransferase, gene lipB (OCAR_5741), UniProt B6JF54, EC 2.3.1.181
  octanoyl-[ACP] + L-lysyl-[protein] = N(6)-octanoyl-L-lysyl-[protein] + holo-[ACP] + H(+) [RHEA:17665]
  Location: Cytoplasm
  Function: Catalyzes the transfer of endogenously produced octanoic acid from octanoyl-acyl-carrier-protein onto the lipoyl domains of lipoate-dependent enzymes. Lipoyl-ACP can also act as a substrate although octanoyl-ACP is likely to be the physiological substrate.
  Evidence for the pathway: by sequence model
Step 2 of 2: Lipoyl synthase, gene lipA (OCAR_6091), UniProt B6JDY1, EC 2.8.1.8
  [[Fe-S] cluster scaffold protein carrying a second [4Fe-4S](2+) cluster] + N(6)-octanoyl-L-lysyl-[protein] + 2 oxidized [2Fe-2S]-[ferredoxin] + 2 S-adenosyl-L-methionine + 4 H(+) = [[Fe-S] cluster scaffold protein] + N(6)-[(R)-dihydrolipoyl]-L-lysyl-[protein] + 4 Fe(3+) + 2 hydrogen sulfide + 2 5'-deoxyadenosine + 2 L-methionine + 2 reduced [2Fe-2S]-[ferredoxin] [RHEA:16585]
  Cofactors: [4Fe-4S] cluster
  Location: Cytoplasm
  Evidence for the pathway: by sequence model
